plant extract, Puerariae Radix
Mus musculus, Comparative Toxicogenomics Database, MeSH C442842

Interactions in context:
- plant extract, Puerariae Radix inhibits the reaction [Paraquat results in increased expression of ACTA2 protein] (PMID 26758514)
- plant extract, Puerariae Radix inhibits the reaction [Paraquat results in increased expression of CCN2 mRNA] (PMID 26758514)
- plant extract, Puerariae Radix inhibits the reaction [Paraquat results in increased expression of CCN2 protein] (PMID 26758514)
- plant extract, Puerariae Radix inhibits the reaction [Paraquat results in increased expression of COL3A1 mRNA] (PMID 26758514)
- plant extract, Puerariae Radix inhibits the reaction [Paraquat results in increased expression of FSTL1 mRNA] (PMID 26758514)
- plant extract, Puerariae Radix inhibits the reaction [Paraquat results in increased expression of FSTL1 protein] (PMID 26758514)
- plant extract, Puerariae Radix inhibits the reaction [Paraquat results in decreased expression of HMOX1 protein] (PMID 26758514)
- plant extract, Puerariae Radix inhibits the reaction [Paraquat results in increased expression of MIR21 mRNA] (PMID 26758514)
- plant extract, Puerariae Radix inhibits the reaction [Paraquat results in increased expression of MMP9 protein] (PMID 26758514)
- plant extract, Puerariae Radix inhibits the reaction [Paraquat results in decreased expression of NFE2L2 protein] (PMID 26758514)
- plant extract, Puerariae Radix inhibits the reaction [Paraquat results in increased expression of RELA protein] (PMID 26758514)
- plant extract, Puerariae Radix inhibits the reaction [Paraquat results in increased expression of TGFB1 mRNA] (PMID 26758514)
- plant extract, Puerariae Radix inhibits the reaction [Paraquat results in increased expression of TGFB1 protein] (PMID 26758514)

Effects on cell and tissue processes:
- plant extract, Puerariae Radix inhibits the reaction [Paraquat results in decreased glutathione biosynthetic process], in Lung (PMID 26758514)
- plant extract, Puerariae Radix inhibits the reaction [Paraquat results in increased lipid catabolic process], in Lung (PMID 26758514)
- plant extract, Puerariae Radix inhibits the reaction [Paraquat results in increased reactive oxygen species biosynthetic process], in Lung (PMID 26758514)
- plant extract, Puerariae Radix inhibits the reaction [Paraquat results in decreased superoxide dismutase activity], in Lung (PMID 26758514)
